Kinetic measurements of one enzymatic reaction
Escherichia coli: adenylate kinase (EC 2.7.4.3), adk (P69441). Source: Structural and catalytic characteristics of Escherichia coli adenylate kinase (PMID 3027060).
  - forward direction; recombinant; pH 7.4, 27 °C; Vmax 0.00935 M s^-1 g^-1, concentration(ATP) 0.001 M, concentration(unknown compound) 0.002 to 0.05 mg/ml, Km(7-Deazaadenosine 5'-monophosphate) 0.00073 M

Reaction: ATP + 7-Deazaadenosine 5'-monophosphate <-> ADP + 7-Deazaadenosine 5'-diphosphate (SABIO-RK)